Poly-(R)-3-hydroxybutanoate biosynthesis in Haloferax mediterranei (strain ATCC 33500 / DSM 1411 / JCM 8866 / NBRC 14739 / NCIMB 2177 / R-4) (Halobacterium mediterranei)

Class: Biopolymer metabolism

Member: Poly(3-hydroxyalkanoate) polymerase subunit PhaC, gene phaC (HFX_5221), UniProt I3R9Z4, EC 2.3.1.-
  Function: Involved in the production of polyhydroxyalkonic acids (PHAs), which are water-insoluble biopolymers used as intracellular energy reserve material when cells grow under conditions of nutrient limitation. PHAs are composed primarily of 3-hydroxybutyric acid (3HB) and 3-hydroxyvaleric acid (3HV). Required for the production of poly-beta-hydroxybutyrate (PHB) and poly(beta-hydroxybutyrate-co-beta-hydroxyvalerate) (PHBV).
Member: Poly(3-hydroxyalkanoate) polymerase subunit PhaE, gene phaE (HFX_5220), UniProt I3R9Z3, EC 2.3.1.-
  Function: Involved in the production of polyhydroxyalkonic acids (PHAs), which are water-insoluble biopolymers used as intracellular energy reserve material when cells grow under conditions of nutrient limitation. PHAs are composed primarily of 3-hydroxybutyric acid (3HB) and 3-hydroxyvaleric acid (3HV). Required for the production of poly-beta-hydroxybutyrate (PHB) and poly(beta-hydroxybutyrate-co-beta-hydroxyvalerate) (PHBV).
